# protein shisa-1/2/3
KEGG ortholog K28893
Symbol: SHISA1_2_3

Genes in model organisms:
- Homo sapiens (human): SHISA3, SHISA2
- Rattus norvegicus (rat): Shisa3, Shisa2
